RASGRF1 (Homo sapiens): relations recorded in Comparative Toxicogenomics Database
This database curates links between chemicals and genes. Its gene-to-gene pairs are inferred by rule, often only because both genes are linked to the same chemical, so the cited papers may not show a direct effect.

RASGRF1 has its expression controlled by TGFB1 [PMID 30165855].
RASGRF1 is affected by 17beta-estradiol [PMID 14699072, 30165855, 36828454]; Aflatoxin B2 alpha [PMID 30157460]; Arsenic Trioxide [PMID 11940349]; CGP 52608 [PMID 28238834]; N(alpha)-methyl-L-tryptophan [PMID 31054353]; Resveratrol [PMID 17804521]; aflatoxin B1 [PMID 22100608, 30157460]; all-trans-retinoic acid [PMID 33167477]; benzo[a]pyrene [PMID 27901495, 30157460, 35870112]; benzo[e]pyrene [PMID 30157460]; bisphenol A [PMID 31601247]; ethylparaben [PMID 37690743]; fonofos [PMID 22847954]; fulvestrant [PMID 31601247]; methapyrilene [PMID 30157460]; ouabain [PMID 28795476]; parathion [PMID 22847954]; pesticide [PMID 28396702]; raloxifene hydrochloride [PMID 14699072]; silicon dioxide [PMID 25895662]; tamoxifen [PMID 14699072]; terbufos [PMID 22847954]; tert-butyl hydroperoxide [PMID 15336504]; zinc sulfate [PMID 12756304].
RASGRF1 is in a complex with RORA.